Relations of Homo sapiens MRPS24 in Comparative Toxicogenomics Database, through Pathway Commons
This database curates links between chemicals and genes. Its gene-to-gene pairs are inferred by rule, often only because both genes are linked to the same chemical, so the cited papers may not show a direct effect.

MRPS24 is affected by 4,4'-sulfonyldiphenol [PMID 31601247]; CGP 52608 [PMID 28238834]; Licochalcone B [PMID 33647349]; N(alpha)-methyl-L-tryptophan [PMID 31054353]; S-(1,2-dichlorovinyl)-L-cysteine [PMID 35811015]; aristolochic acid A [PMID 33212167]; atrazine [PMID 22378314]; bisphenol A [PMID 31601247]; coumarin [PMID 35688186]; disodium selenite [PMID 18175754]; doxorubicin [PMID 29803840]; hydralazine [PMID 17183730]; lipopolysaccharide [PMID 31059760, 35811015]; methylmercury chloride [PMID 34089799]; paracetamol [PMID 31059760]; ribonucleotide; sulforaphane [PMID 31838189]; valproic acid [PMID 17183730, 17963808, 23179753, 25979313, 37505509].
MRPS24 is in a complex with RORA.